One subsystem of iECABU_c1320, a genome-scale metabolic model of Escherichia coli ABU 83972: 1 reaction.

reaction | equation | compartment | EC | gene rule | PMID
Urocanase | H2O + Urocanate → 4-Imidazolone-5-propanoate | cytosol | 4.2.1.49 | - | - Closed in the default model.

Subsystem: Histidine metabolism